Demerecviridae putative endonuclease
KEGG ortholog K27374
Symbol: T5p150
EC: 3.1.-.-

Functional classification
KEGG Orthology (KO) > Brite Hierarchies > Viral protein families > Viral proteins
Viral proteins > dsDNA viruses (phages) > Escherichia phage

References
Zivanovic Y et al. Insights into bacteriophage T5 structure from analysis of its morphogenesis genes and protein components. J Virol 88:1162-74 (2014) PMID:24198424
